Regulon: TreR regulon
Species: Lactobacillus sakei subsp. sakei 23K
Database: RegPrecise 3
Biological process: Trehalose utilization
Effector: Trehalose-6-phosphate
Regulator family: GntR/Others
Regulator locus tag: LSA1201
Regulog: TreR - Lactobacillaceae
Regulator type: Transcription factor
Regulation mode: repressor
Size: 3 genes in 2 operons
Method: comparative genomics reconstruction; positions are relative to the first gene's start codon

Regulated operons:
Operon treR
  Site: CAACATGTATAGACAAGTTG at -113 (score 6.1)
  treR (LSA1201): Trehalose utilization transcriptional repressor TreR, GntR family
Operon treP-treA
  Site: CAACTTGTCTATACATGTTG at -78 (score 6)
  treP (LSA1200): Trehalose-specific PTS system, EIIABC component (EC 2.7.1.69)
  treA (LSA1199): Trehalose-6-phosphate hydrolase (EC 3.2.1.93)
